Organism: Mus musculus
Source: miRTarBase
Content: experimentally tested microRNA to target interactions; genes are those of the organism named

Weak evidence from HITS-CLIP聽, PMID 24038734 (5):
Cd59a, Fem1a, Ints2, Map1b, Map4

microRNA: hsa-miR-888-3p
